PTGES2 (prostaglandin E synthase 2)
Signalling relations curated in SPIKE. Organism: Homo sapiens.

- Interacts with: EXOSC10 (Y2H) [PMID 15231747]; H2AX (IP) [PMID 20000738]